Candidate Homo sapiens genes, from OCR of the figure and alias matching: ATP8A2, APRT, MFAP1, ALDH7A1, PDE2A, PDE9A, PDE10A, PDE11A, PDE1A, PDE1B, PDE1C, PDE3A, PDE3B, PDE4A, PDE4B, PDE4C, PDE4D, PDE6A, PDE6B, PDE6C, PDE7A, PDE7B, PDE8A, PDE8B, PKIA, PKIB, PKIG, HSPB6, NEUROD1, TUBB4B, GC, MTG1, NT5C2, YWHAQ, CFL1, CFL2, DSTN, ACTA1, ACTA2, ACTB, ACTC1, ACTG1, ACTG2

Caption: Proposed mechanism of HSPB6-induced smooth muscle relaxation. Activation of adenylate cyclase (AC) by prostaglandin (PG), forskolin (FSK), or isoproterenol (ISO) increases the levels of cyclic adenosine monophosphate (cAMP). Activation of guanylate cyclase (GC) by nitric oxide (NO), sodium nitroprusside (SNP), or natriuretic peptides leads to increased levels of cyclic guanosine monophosphate (cGMP). Cyclic AMP and GMP can be degraded by phosphodiesterases (PDEs). Increased cAMP and cGMP levels activate cAMP-dependent protein kinase and cGMP-dependent protein kinase (PK), respectively. HSPB6 is phosphorylated by cGMP-dependent or cAMP-dependent protein kinase on serine 16 (pHSPB6). Phosphorylation of HSPB6 on serine 16 is associated with vasorelaxation. The HSPB6 phosphopeptide (YARAAARQARAWLRRApSAPLPGLK) treatment of precontracted isolated smooth muscle tissue circumvents the cyclic nucleotide signaling pathway by first directly crossing the cell membrane (1). Endogenous phosphorylated HSPB6 or the HSPB6 phosphopeptide displaces phosphocofilin from a complex with 14-3-3 forming phospho-HSPB6-14-3-3 complex (2). The displaced phosphocofilin is dephosphorylated by phosphatases such as slingshot or chronophin (3). Dephosphorylated cofilin induces actin depolymerization resulting in stress fiber disruption in smooth muscle cells and induces relaxation in smooth muscle (4)
Paper: The small heat shock protein, HSPB6, in muscle function and disease. Catherine M. Dreiza, et al. Cell Stress Chaperones. 2010 Jan;15(1):1-11. PMC2866971, F2
Pathway figure: HSPB6-induced smooth muscle relaxation
